Pathway: L-rhamnose metabolism
Organism: Salmonella paratyphi A (strain AKU_12601)

Class: Carbohydrate metabolism

Member: L-rhamnose mutarotase, gene rhaM (SSPA3614), UniProt B5BJG3, EC 5.1.3.32
  alpha-L-rhamnose = beta-L-rhamnose [RHEA:25584]
  Location: Cytoplasm
  Function: Involved in the anomeric conversion of L-rhamnose.
  Evidence for the pathway: by sequence model
